RHEA:64080: 2,3,6,8,9-pentahydroxy-1-oxo-3-(2-oxopropyl)-1,2,3,4-tetrahydroanthracene-2-carboxyl-[ACP] + H2O = 2,3,6,8,9-pentahydroxy-1-oxo-3-(2-oxopropyl)-1,2,3,4-tetrahydroanthracene-2-carboxylate + holo-[ACP] + H(+)

Left side:
- 2,3,6,8,9-pentahydroxy-1-oxo-3-(2-oxopropyl)-1,2,3,4-tetrahydroanthracene-2-carboxyl-[ACP]: GENERIC:16517; reactive part O-(S-2,3,6,8,9-pentahydroxy-1-oxo-3-(2-oxopropyl)-1,2,3,4-tetrahydroanthracene-2-carboxylpantetheine-4'-phosphoryl)-L-serine residue (CHEBI:149686)
- H2O [water]: CHEBI:15377; formula H2O, charge 0; SMILES O
Right side:
- 2,3,6,8,9-pentahydroxy-1-oxo-3-(2-oxopropyl)-1,2,3,4-tetrahydroanthracene-2-carboxylate: CHEBI:149683; formula C18H15O9, charge -1; SMILES CC(=O)CC1(O)Cc2cc3cc(O)cc(O)c3c(O)c2C(=O)C1(O)C(=O)[O-]
- holo-[ACP]: GENERIC:9685; reactive part O-(pantetheine-4'-phosphoryl)-L-serine residue (CHEBI:64479)
- H(+) [hydron]: CHEBI:15378; formula H, charge 1; SMILES [H+]
Reaction SMILES (left to right): *N[C@@H](COP(=O)([O-])OCC(C)(C)[C@@H](O)C(=O)NCCC(=O)NCCSC(=O)C1(O)C(=O)C2=C(\O)C3=C(O)C=C(O)C=C3/C=C\2CC1(O)CC(C)=O)C(*)=O.[H]O[H]>>CC(=O)CC1(O)CC2=C/C3=C(C(O)=CC(O)=C3)/C(O)=C\2C(=O)C1(O)C(=O)[O-].*N[C@@H](COP(=O)([O-])OCC(C)(C)[C@@H](O)C(=O)NCCC(=O)NCCS)C(*)=O.[H+]
Status: approved, chemically balanced.

Enzymes curated in Swiss-Prot (1 proteins, 1 organisms):
- Aspergillus nidulans (strain FGSC A4 / ATCC 38163 / CBS 112.46 / NRRL 194 / M139) (Emericella nidulans): aptB, Bifunctional metallo-beta-lactamase-type thioesterase aptB (Q5B0C9; physiological direction left-to-right; experimental; PMID:21866960)

Literature: PMID:21866960
